Proposed model for crosstalk between PLDA1/PA and SPHK/phyto-S1P in ABA-mediated stomatal closure signaling pathway
Crosstalk between Phospholipase D and Sphingosine Kinase in Plant Stress Signaling. Liang Guo, et al. Front Plant Sci. 2012;3:51. PMC3355621, F3

Proposed model for crosstalk between PLDα1/PA and SPHK/phyto-S1P in ABA-mediated stomatal closure signaling pathway. ABA may be perceived by the receptor (PYR/PYL/RCAR) in the cytosol, leading to activation of SPHK to produce phyto-S1P which initiates a cascade to activate PLDα1. PLDα1 hydrolyzes phospholipids to increase PA level in membrane (plasma membrane and tonoplast). PLDα1-deprived PA promotes the ABA effect through three targets: (i) PA binds to ABI1 and tethers ABI1 to the membrane to inhibit its negative effect; (ii) PA stimulates plasma membrane-localized NADPH oxidase to form secondary messenger: ROS; (iii) Increased PA in tonoplast interacts with SPHK and promotes its activity to form a positive loop. PLDα1/PA- and SPHK/phyto-S1P-mediated signaling pathway activates ion channel activity, leading to ion flux in guard cell and finally stomatal closure. Note that this model summarizes the crosstalk between PLDα1/PA and SPHK/phyto-S1P and their roles in ABA-mediated stomatal closure, not all ABA signaling components are included in this model. Arrow indicates positive regulation, bar indicates repression. Red arrow represents reactions which produce secondary signaling molecules.
